Reaction: O-[S-(3R-hydroxy-15Z,27Z-hexatetracontadienoylpantetheine)-4'-phosphoryl]-L-serine residue = O-[S-(2E,15Z,27Z-hexatetracontatrienoylpantetheine)-4'-phosphoryl]-L-serine residue + H2O
Mass and charge balanced.
Compounds:
- O-[S-(3R-hydroxy-15Z,27Z-hexatetracontadienoylpantetheine)-4'-phosphoryl]-L-serine residue (MNXM11024; chebi:87900), C60H111N3O10PS*2, charge -1, SMILES [*]N[C@@H](COP(=O)([O-])OCC(C)(C)[C@@H](O)C(=O)NCCC(=O)NCCSC(=O)C[C@H](O)CCCCCCCCCCC/C=C\CCCCCCCCCC/C=C\CCCCCCCCCCCCCCCCCC)C([*])=O
- O-[S-(2E,15Z,27Z-hexatetracontatrienoylpantetheine)-4'-phosphoryl]-L-serine residue (MNXM13109; chebi:87904), C60H109N3O9PS*2, charge -1, SMILES [*]N[C@@H](COP(=O)([O-])OCC(C)(C)[C@@H](O)C(=O)NCCC(=O)NCCSC(=O)/C=C/CCCCCCCCCCC/C=C\CCCCCCCCCC/C=C\CCCCCCCCCCCCCCCCCC)C([*])=O
- H2O (WATER; mnx:WATER), H2O, charge 0, SMILES [H]O[H]

The same reaction in each source database:
- MetaCyc: a cis,cis-delta15,27-3-hydroxyC46:2-[acp] => a trans-delta2-cis,cis-delta15,27-C46:3-[acp] + H2O
- ModelSEED: a cis,cis-delta15,27-3-hydroxyC46:2-[acp] = H2O + a trans-delta2-cis,cis-delta15,27-C46:3-[acp]

Names: 3-cis,cis-delta15,27-3-hydroxyC46:2-[acyl-carrier protein] dehydratase; RXN1G-554.c
EC numbers: 4.2.1.M2
Source identifiers: MetaCyc RXN1G-554, ModelSEED rxn26677
MetaNetX MNXR123593
